Regulator: CTTNBP2NL
Type: protein
Organism: Homo sapiens
Identifier: Q9P2B4
Protein name: CTTNBP2 N-terminal-like protein

Targets:
CTTNBP2NL up-regulates Actin_cytoskeleton_reorganization (phenotype) (indirect). PMID 23015759
CTTNBP2NL up-regulates the activity of CTTN by binding. PMID 23015759
CTTNBP2NL up-regulates the activity of STRN by binding. PMID 23015759
CTTNBP2NL up-regulates the activity of STRN4 by binding. PMID 23015759